iECS88_1305: Glycerophospholipid Metabolism (part 1 of 2)
Organism: Escherichia coli S88
246 reactions and 24 genes.

1. Acyl-(acyl carrier protein):phosphate acyltransferase (C12:0)
   Dodecanoyl-ACP (n-C12:0ACP) + H+ + Phosphate -> Acyl carrier protein + Dodecanoly-phosphate (n-C12:0)  (cytosol)
   Genes: acpP [ECS88_1108] and plsX [ECS88_1104]
   MetaNetX MNXR95395

2. Acyl-phosphate:glycerol-3-phosphate acyltransferase (C12:0)
   Dodecanoly-phosphate (n-C12:0) + Glycerol 3-phosphate -> 1-dodecanoyl-sn-glycerol 3-phosphate + H+ + Phosphate  (cytosol)
   Genes: plsY [ECS88_3457]
   MetaNetX MNXR95869

3. 1-tetradecanoyl-sn-glycerol 3-phosphate O-acyltransferase (n-C12:0), EC 2.3.1.51
   1-dodecanoyl-sn-glycerol 3-phosphate + Dodecanoyl-ACP (n-C12:0ACP) -> Acyl carrier protein + 1,2-didodecanoyl-sn-glycerol 3-phosphate  (cytosol)
   Genes: plsC [ECS88_3406]
   MetaNetX MNXR95558

4. CDP-diacylglycerol synthetase (n-C12:0), EC 2.7.7.41
   CTP + H+ + 1,2-didodecanoyl-sn-glycerol 3-phosphate -> CDP-1,2-didodecanoylglycerol + Diphosphate  (cytosol)
   Genes: cdsA [ECS88_0185]
   MetaNetX MNXR97154

5. CDP-Diacylglycerol pyrophostatase (n-C12:0), EC 3.6.1.26
   CDP-1,2-didodecanoylglycerol + H2O -> CMP + 2 H+ + 1,2-didodecanoyl-sn-glycerol 3-phosphate  (cytosol)
   Genes: cdh [ECS88_4368]
   MetaNetX MNXR96500

6. Phosphatidate phosphatase (n-C12:0)
   H2O + 1,2-didodecanoyl-sn-glycerol 3-phosphate -> 1,2-Diacyl-sn-glycerol (didodecanoyl, n-C12:0) + Phosphate  (cytosol)
   Genes: pgpB [ECS88_1418]
   MetaNetX MNXR102347

7. Diacylglycerol kinase (n-C12:0)
   1,2-Diacyl-sn-glycerol (didodecanoyl, n-C12:0) + ATP -> ADP + H+ + 1,2-didodecanoyl-sn-glycerol 3-phosphate  (cytosol)
   Genes: dgkA [ECS88_4515]
   MetaNetX MNXR97091

8. Phosphatidylglycerol synthase (n-C12:0), EC 2.7.8.5
   CDP-1,2-didodecanoylglycerol + Glycerol 3-phosphate -> CMP + H+ + Phosphatidylglycerophosphate (didodecanoyl, n-C12:0)  (cytosol)
   Genes: pgsA [ECS88_1966]
   MetaNetX MNXR102589

9. Phosphatidylglycerol phosphate phosphatase (n-C14:0), EC 3.1.3.27
   H2O + Phosphatidylglycerophosphate (didodecanoyl, n-C12:0) -> Phosphatidylglycerol (didodecanoyl, n-C12:0) + Phosphate  (cytosol)
   Genes: pgpB [ECS88_1418] or pgpA [ECS88_0413]
   MetaNetX MNXR102560

10. Lysophospholipase L2 (acyltransferase, 2-acyl-glycerophosphoethanolamine, n-C12:0)
   2-Acyl-sn-glycero-3-phosphoethanolamine (n-C12:0) + Phosphatidylglycerol (didodecanoyl, n-C12:0) -> Acyl phosphatidylglycerol (n-C12:0) + Sn-Glycero-3-phosphoethanolamine  (cytosol)
   Genes: pldB [ECS88_4253]
   MetaNetX MNXR101169

11. Glycerophosphodiester phosphodiesterase (Glycerophosphoethanolamine), EC 3.1.4.46, 3.1.4.2
   Sn-Glycero-3-phosphoethanolamine + H2O -> Ethanolamine + Glycerol 3-phosphate + H+  (cytosol)
   Genes: ugpQ [ECS88_3846]
   Rhea 29320, 29322; KEGG R01470; MetaNetX MNXR100411

12. Acyl-phosphate:glycerol-3-phosphate acyltransferase (C14:0)
   Glycerol 3-phosphate + Tetradecanoyl-phosphate (n-C14:0) -> 1-tetradecanoyl-sn-glycerol 3-phosphate + H+ + Phosphate  (cytosol)
   Genes: plsY [ECS88_3457]
   MetaNetX MNXR95870

13. 1-tetradecanoyl-sn-glycerol 3-phosphate O-acyltransferase (n-C14:0), EC 2.3.1.51
   1-tetradecanoyl-sn-glycerol 3-phosphate + Myristoyl-ACP (n-C14:0ACP) -> Acyl carrier protein + 1,2-ditetradecanoyl-sn-glycerol 3-phosphate  (cytosol)
   Genes: plsC [ECS88_3406]
   MetaNetX MNXR95559

14. CDP-diacylglycerol synthetase (n-C14:0), EC 2.7.7.41
   CTP + H+ + 1,2-ditetradecanoyl-sn-glycerol 3-phosphate -> CDP-1,2-ditetradecanoylglycerol + Diphosphate  (cytosol)
   Genes: cdsA [ECS88_0185]
   MetaNetX MNXR97155

15. CDP-Diacylglycerol pyrophostatase (n-C14:0), EC 3.6.1.26
   CDP-1,2-ditetradecanoylglycerol + H2O -> CMP + 2 H+ + 1,2-ditetradecanoyl-sn-glycerol 3-phosphate  (cytosol)
   Genes: cdh [ECS88_4368]
   MetaNetX MNXR96501

16. Phosphatidate phosphatase (n-C14:0)
   H2O + 1,2-ditetradecanoyl-sn-glycerol 3-phosphate -> 1,2-Diacyl-sn-glycerol (ditetradecanoyl, n-C14:0) + Phosphate  (cytosol)
   Genes: pgpB [ECS88_1418]
   MetaNetX MNXR102348

17. Diacylglycerol kinase (n-C14:0)
   1,2-Diacyl-sn-glycerol (ditetradecanoyl, n-C14:0) + ATP -> ADP + H+ + 1,2-ditetradecanoyl-sn-glycerol 3-phosphate  (cytosol)
   Genes: dgkA [ECS88_4515]
   MetaNetX MNXR97092

18. Phosphatidylglycerol synthase (n-C14:0)
   CDP-1,2-ditetradecanoylglycerol + Glycerol 3-phosphate -> CMP + H+ + Phosphatidylglycerophosphate (ditetradecanoyl, n-C14:0)  (cytosol)
   Genes: pgsA [ECS88_1966]
   MetaNetX MNXR102590

19. Phosphatidylglycerol phosphate phosphatase (n-C14:0)
   H2O + Phosphatidylglycerophosphate (ditetradecanoyl, n-C14:0) -> Phosphatidylglycerol (ditetradecanoyl, n-C14:0) + Phosphate  (cytosol)
   Genes: pgpB [ECS88_1418] or pgpA [ECS88_0413]
   MetaNetX MNXR102561

20. Lysophospholipase L2 (acyltransferase, 2-acyl-glycerophosphoethanolamine, n-C14:0)
   2-Acyl-sn-glycero-3-phosphoethanolamine (n-C14:0) + Phosphatidylglycerol (ditetradecanoyl, n-C14:0) -> Acyl phosphatidylglycerol (n-C14:0) + Sn-Glycero-3-phosphoethanolamine  (cytosol)
   Genes: pldB [ECS88_4253]
   MetaNetX MNXR101170

21. Lysophospholipase L2 (acyltransferase, 2-acyl-glycerophosphoglycerol, n-C14:0)
   2-Acyl-sn-glycero-3-phosphoglycerol (n-C14:0) + Phosphatidylglycerol (ditetradecanoyl, n-C14:0) -> Acyl phosphatidylglycerol (n-C14:0) + Glycerophosphoglycerol  (cytosol)
   Genes: pldB [ECS88_4253]
   MetaNetX MNXR101177

22. Glycerophosphodiester phosphodiesterase (Glycerophosphoglycerol), EC 3.1.4.46
   Glycerophosphoglycerol + H2O -> Glycerol 3-phosphate + Glycerol + H+  (cytosol)
   Genes: ugpQ [ECS88_3846]
   MetaNetX MNXR100413

23. Acyl-phosphate:glycerol-3-phosphate acyltransferase (C14:1)
   Glycerol 3-phosphate + Tetradecanoyl-phosphate (n-C14:1) -> 1-tetradec-7-enoyl-sn-glycerol 3-phosphate + H+ + Phosphate  (cytosol)
   Genes: plsY [ECS88_3457]
   MetaNetX MNXR95871

24. 1-tetradec-7-enoyl-sn-glycerol 3-phosphate O-acyltransferase (n-C14:1), EC 2.3.1.51
   1-tetradec-7-enoyl-sn-glycerol 3-phosphate + Cis-tetradec-7-enoyl-[acyl-carrier protein] (n-C14:1) -> Acyl carrier protein + 1,2-ditetradec-7-enoyl-sn-glycerol 3-phosphate  (cytosol)
   Genes: plsC [ECS88_3406]
   MetaNetX MNXR95560

25. CDP-diacylglycerol synthetase (n-C14:1), EC 2.7.7.41
   CTP + H+ + 1,2-ditetradec-7-enoyl-sn-glycerol 3-phosphate -> CDP-1,2-ditetradec-7-enoylglycerol + Diphosphate  (cytosol)
   Genes: cdsA [ECS88_0185]
   MetaNetX MNXR97156

26. CDP-Diacylglycerol pyrophostatase (n-C14:1), EC 3.6.1.26
   CDP-1,2-ditetradec-7-enoylglycerol + H2O -> CMP + 2 H+ + 1,2-ditetradec-7-enoyl-sn-glycerol 3-phosphate  (cytosol)
   Genes: cdh [ECS88_4368]
   MetaNetX MNXR96502

27. Phosphatidate phosphatase (n-C14:1)
   H2O + 1,2-ditetradec-7-enoyl-sn-glycerol 3-phosphate -> 1,2-Diacyl-sn-glycerol (ditetradec-7-enoyl, n-C14:1) + Phosphate  (cytosol)
   Genes: pgpB [ECS88_1418]
   MetaNetX MNXR102349

28. Diacylglycerol kinase (n-C14:1)
   1,2-Diacyl-sn-glycerol (ditetradec-7-enoyl, n-C14:1) + ATP -> ADP + H+ + 1,2-ditetradec-7-enoyl-sn-glycerol 3-phosphate  (cytosol)
   Genes: dgkA [ECS88_4515]
   MetaNetX MNXR97093

29. Phosphatidylglycerol synthase (n-C14:1)
   CDP-1,2-ditetradec-7-enoylglycerol + Glycerol 3-phosphate -> CMP + H+ + Phosphatidylglycerophosphate (ditetradec-7-enoyl, n-C14:1)  (cytosol)
   Genes: pgsA [ECS88_1966]
   MetaNetX MNXR102591

30. Phosphatidylglycerol phosphate phosphatase (n-C14:1)
   H2O + Phosphatidylglycerophosphate (ditetradec-7-enoyl, n-C14:1) -> Phosphatidylglycerol (ditetradec-7-enoyl, n-C14:1) + Phosphate  (cytosol)
   Genes: pgpB [ECS88_1418] or pgpA [ECS88_0413]
   MetaNetX MNXR102562

31. Lysophospholipase L2 (acyltransferase, 2-acyl-glycerophosphoethanolamine, n-C14:1)
   2-Acyl-sn-glycero-3-phosphoethanolamine (n-C14:1) + Phosphatidylglycerol (ditetradec-7-enoyl, n-C14:1) -> Acyl phosphatidylglycerol (n-C14:1) + Sn-Glycero-3-phosphoethanolamine  (cytosol)
   Genes: pldB [ECS88_4253]
   MetaNetX MNXR101171

32. Lysophospholipase L2 (acyltransferase, 2-acyl-glycerophosphoglycerol, n-C14:1)
   2-Acyl-sn-glycero-3-phosphoglycerol (n-C14:1) + Phosphatidylglycerol (ditetradec-7-enoyl, n-C14:1) -> Acyl phosphatidylglycerol (n-C14:1) + Glycerophosphoglycerol  (cytosol)
   Genes: pldB [ECS88_4253]
   MetaNetX MNXR101178

33. Phosphatidylserine syntase (n-C14:1)
   CDP-1,2-ditetradec-7-enoylglycerol + L-Serine -> CMP + H+ + Phosphatidylserine (ditetradec-7-enoyl, n-C14:1)  (cytosol)
   Genes: pssA [ECS88_2760]
   MetaNetX MNXR103268

34. Phosphatidylserine decarboxylase (n-C14:1)
   H+ + Phosphatidylserine (ditetradec-7-enoyl, n-C14:1) -> CO2 + Phosphatidylethanolamine (ditetradec-7-enoyl, n-C14:1)  (cytosol)
   Genes: psd [ECS88_4748]
   MetaNetX MNXR103231

35. Acyl-phosphate:glycerol-3-phosphate acyltransferase (C16:0)
   Glycerol 3-phosphate + Hexadecanoyl-phosphate (n-C16:0) -> 1-hexadecanoyl-sn-glycerol 3-phosphate + H+ + Phosphate  (cytosol)
   Genes: plsY [ECS88_3457]
   MetaNetX MNXR95872

36. 1-hexadecanoyl-sn-glycerol 3-phosphate O-acyltransferase (n-C16:0), EC 2.3.1.51
   1-hexadecanoyl-sn-glycerol 3-phosphate + Palmitoyl-ACP (n-C16:0ACP) -> Acyl carrier protein + 1,2-dihexadecanoyl-sn-glycerol 3-phosphate  (cytosol)
   Genes: plsC [ECS88_3406]
   MetaNetX MNXR95561

37. CDP-diacylglycerol synthetase (n-C16:0), EC 2.7.7.41
   CTP + H+ + 1,2-dihexadecanoyl-sn-glycerol 3-phosphate -> CDP-1,2-dihexadecanoylglycerol + Diphosphate  (cytosol)
   Genes: cdsA [ECS88_0185]
   MetaNetX MNXR97157

38. CDP-Diacylglycerol pyrophostatase (n-C16:0), EC 3.6.1.26
   CDP-1,2-dihexadecanoylglycerol + H2O -> CMP + 2 H+ + 1,2-dihexadecanoyl-sn-glycerol 3-phosphate  (cytosol)
   Genes: cdh [ECS88_4368]
   MetaNetX MNXR96503

39. Phosphatidate phosphatase (n-C16:0), EC 3.1.3.4
   H2O + 1,2-dihexadecanoyl-sn-glycerol 3-phosphate -> 1,2-Diacyl-sn-glycerol (dihexadecanoyl, n-C16:0) + Phosphate  (cytosol)
   Genes: pgpB [ECS88_1418]
   MetaNetX MNXR102350

40. Diacylglycerol kinase (n-C16:0), EC 2.7.1.107
   1,2-Diacyl-sn-glycerol (dihexadecanoyl, n-C16:0) + ATP -> ADP + H+ + 1,2-dihexadecanoyl-sn-glycerol 3-phosphate  (cytosol)
   Genes: dgkA [ECS88_4515]
   MetaNetX MNXR97094

41. Phosphatidylglycerol synthase (n-C16:0), EC 2.7.8.5
   CDP-1,2-dihexadecanoylglycerol + Glycerol 3-phosphate -> CMP + H+ + Phosphatidylglycerophosphate (dihexadecanoyl, n-C16:0)  (cytosol)
   Genes: pgsA [ECS88_1966]
   MetaNetX MNXR102592

42. Phosphatidylglycerol phosphate phosphatase (n-C16:0), EC 3.1.3.27
   H2O + Phosphatidylglycerophosphate (dihexadecanoyl, n-C16:0) -> Phosphatidylglycerol (dihexadecanoyl, n-C16:0) + Phosphate  (cytosol)
   Genes: pgpA [ECS88_0413] or pgpB [ECS88_1418]
   MetaNetX MNXR102563

43. Lysophospholipase L2 (acyltransferase, 2-acyl-glycerophosphoethanolamine, n-C16:0)
   2-Acyl-sn-glycero-3-phosphoethanolamine (n-C16:0) + Phosphatidylglycerol (dihexadecanoyl, n-C16:0) -> Acyl phosphatidylglycerol (n-C16:0) + Sn-Glycero-3-phosphoethanolamine  (cytosol)
   Genes: pldB [ECS88_4253]
   MetaNetX MNXR101172

44. Lysophospholipase L2 (acyltransferase, 2-acyl-glycerophosphoglycerol, n-C16:0)
   2-Acyl-sn-glycero-3-phosphoglycerol (n-C16:0) + Phosphatidylglycerol (dihexadecanoyl, n-C16:0) -> Acyl phosphatidylglycerol (n-C16:0) + Glycerophosphoglycerol  (cytosol)
   Genes: pldB [ECS88_4253]
   MetaNetX MNXR101179

45. Phosphatidylserine syntase (n-C16:0), EC 2.7.8.8
   CDP-1,2-dihexadecanoylglycerol + L-Serine -> CMP + H+ + Phosphatidylserine (dihexadecanoyl, n-C16:0)  (cytosol)
   Genes: pssA [ECS88_2760]
   MetaNetX MNXR103269

46. Phosphatidylserine decarboxylase (n-C16:0), EC 4.1.1.65
   H+ + Phosphatidylserine (dihexadecanoyl, n-C16:0) -> CO2 + Phosphatidylethanolamine (dihexadecanoyl, n-C16:0)  (cytosol)
   Genes: psd [ECS88_4748]
   MetaNetX MNXR103232

47. Acyl-phosphate:glycerol-3-phosphate acyltransferase (C16:1)
   Glycerol 3-phosphate + Hexadecanoyl-phosphate (n-C16:1) -> 1-hexadec-9-enoyl-sn-glycerol 3-phosphate + H+ + Phosphate  (cytosol)
   Genes: plsY [ECS88_3457]
   MetaNetX MNXR95873

48. 1-hexadec-7-enoyl-sn-glycerol 3-phosphate O-acyltransferase (n-C16:1), EC 2.3.1.51
   1-hexadec-9-enoyl-sn-glycerol 3-phosphate + Cis-hexadec-9-enoyl-[acyl-carrier protein] (n-C16:1) -> Acyl carrier protein + 1,2-dihexadec-9-enoyl-sn-glycerol 3-phosphate  (cytosol)
   Genes: plsC [ECS88_3406]
   MetaNetX MNXR95564

49. CDP-diacylglycerol synthetase (n-C16:1), EC 2.7.7.41
   CTP + H+ + 1,2-dihexadec-9-enoyl-sn-glycerol 3-phosphate -> CDP-1,2-dihexadec-9-enoylglycerol + Diphosphate  (cytosol)
   Genes: cdsA [ECS88_0185]
   MetaNetX MNXR97159

50. CDP-Diacylglycerol pyrophostatase (n-C16:1), EC 3.6.1.26
   CDP-1,2-dihexadec-9-enoylglycerol + H2O -> CMP + 2 H+ + 1,2-dihexadec-9-enoyl-sn-glycerol 3-phosphate  (cytosol)
   Genes: cdh [ECS88_4368]
   MetaNetX MNXR96505

51. Phosphatidate phosphatase (n-C16:1)
   H2O + 1,2-dihexadec-9-enoyl-sn-glycerol 3-phosphate -> 1,2-Diacyl-sn-glycerol (dihexadec-9-enoyl, n-C16:1) + Phosphate  (cytosol)
   Genes: pgpB [ECS88_1418]
   MetaNetX MNXR102353

52. Diacylglycerol kinase (n-C16:1)
   1,2-Diacyl-sn-glycerol (dihexadec-9-enoyl, n-C16:1) + ATP -> ADP + H+ + 1,2-dihexadec-9-enoyl-sn-glycerol 3-phosphate  (cytosol)
   Genes: dgkA [ECS88_4515]
   MetaNetX MNXR97097

53. Phosphatidylglycerol synthase (n-C16:1), EC 2.7.8.5
   CDP-1,2-dihexadec-9-enoylglycerol + Glycerol 3-phosphate -> CMP + H+ + Phosphatidylglycerophosphate (dihexadec-9-enoyl, n-C16:1)  (cytosol)
   Genes: pgsA [ECS88_1966]
   MetaNetX MNXR102594

54. Phosphatidylglycerol phosphate phosphatase (n-C16:1), EC 3.1.3.27
   H2O + Phosphatidylglycerophosphate (dihexadec-9-enoyl, n-C16:1) -> Phosphatidylglycerol (dihexadec-9-enoyl, n-C16:1) + Phosphate  (cytosol)
   Genes: pgpB [ECS88_1418] or pgpA [ECS88_0413]
   MetaNetX MNXR102565

55. Cyclopropane fatty acid synthase (Phosphatidylglycerol, n-C16:0), EC 2.1.1.79
   2 S-Adenosyl-L-methionine + Phosphatidylglycerol (dihexadec-9-enoyl, n-C16:1) -> 2 S-Adenosyl-L-homocysteine + Cyclopropane phosphatidylglycerol (dihexadec-9,10-cyclo-anoyl, n-C16:0 cyclo) + 2 H+  (cytosol)
   Genes: cfa [ECS88_1710]
   MetaNetX MNXR96653

56. Lysophospholipase L2 (acyltransferase, 2-acyl-glycerophosphoethanolamine, n-C16:1)
   2-Acyl-sn-glycero-3-phosphoethanolamine (n-C16:1) + Phosphatidylglycerol (dihexadec-9-enoyl, n-C16:1) -> Acyl phosphatidylglycerol (n-C16:1) + Sn-Glycero-3-phosphoethanolamine  (cytosol)
   Genes: pldB [ECS88_4253]
   MetaNetX MNXR101173

57. Lysophospholipase L2 (acyltransferase, 2-acyl-glycerophosphoglycerol, n-C16:1)
   2-Acyl-sn-glycero-3-phosphoglycerol (n-C16:1) + Phosphatidylglycerol (dihexadec-9-enoyl, n-C16:1) -> Acyl phosphatidylglycerol (n-C16:1) + Glycerophosphoglycerol  (cytosol)
   Genes: pldB [ECS88_4253]
   MetaNetX MNXR101180

58. Phosphatidylserine syntase (n-C16:1), EC 2.7.8.8
   CDP-1,2-dihexadec-9-enoylglycerol + L-Serine -> CMP + H+ + Phosphatidylserine (dihexadec-9-enoyl, n-C16:1)  (cytosol)
   Genes: pssA [ECS88_2760]
   MetaNetX MNXR103270

59. Phosphatidylserine decarboxylase (n-C16:1), EC 4.1.1.65
   H+ + Phosphatidylserine (dihexadec-9-enoyl, n-C16:1) -> CO2 + Phosphatidylethanolamine (dihexadec-9enoyl, n-C16:1)  (cytosol)
   Genes: psd [ECS88_4748]
   MetaNetX MNXR103233

60. Cyclopropane fatty acid synthase (Phosphatidylethanolamine, n-C16:0), EC 2.1.1.79
   2 S-Adenosyl-L-methionine + Phosphatidylethanolamine (dihexadec-9enoyl, n-C16:1) -> 2 S-Adenosyl-L-homocysteine + Cyclopropane phosphatidylethanolamine (dihexadec-9,10-cyclo-anoyl, n-C16:0 cyclo) + 2 H+  (cytosol)
   Genes: cfa [ECS88_1710]
   MetaNetX MNXR96652

61. Acyl-phosphate:glycerol-3-phosphate acyltransferase (C18:0)
   Glycerol 3-phosphate + Octadecanoyl-phosphate (n-C18:0) -> 1-octadecanoyl-sn-glycerol 3-phosphate + H+ + Phosphate  (cytosol)
   Genes: plsY [ECS88_3457]
   MetaNetX MNXR95874

62. 1-octadecanoyl-sn-glycerol 3-phosphate O-acyltransferase (n-C18:0), EC 2.3.1.51
   1-octadecanoyl-sn-glycerol 3-phosphate + Octadecanoyl-ACP (n-C18:0ACP) -> Acyl carrier protein + 1,2-dioctadecanoyl-sn-glycerol 3-phosphate  (cytosol)
   Genes: plsC [ECS88_3406]
   MetaNetX MNXR95565

63. CDP-diacylglycerol synthetase (n-C18:0), EC 2.7.7.41
   CTP + H+ + 1,2-dioctadecanoyl-sn-glycerol 3-phosphate -> CDP-1,2-dioctadecanoylglycerol + Diphosphate  (cytosol)
   Genes: cdsA [ECS88_0185]
   MetaNetX MNXR97160

64. CDP-Diacylglycerol pyrophostatase (n-C18:0), EC 3.6.1.26
   CDP-1,2-dioctadecanoylglycerol + H2O -> CMP + 2 H+ + 1,2-dioctadecanoyl-sn-glycerol 3-phosphate  (cytosol)
   Genes: cdh [ECS88_4368]
   MetaNetX MNXR96506

65. Phosphatidate phosphatase (n-C18:0)
   H2O + 1,2-dioctadecanoyl-sn-glycerol 3-phosphate -> 1,2-Diacyl-sn-glycerol (dioctadecanoyl, n-C18:0) + Phosphate  (cytosol)
   Genes: pgpB [ECS88_1418]
   MetaNetX MNXR102354

66. Diacylglycerol kinase (n-C18:0)
   1,2-Diacyl-sn-glycerol (dioctadecanoyl, n-C18:0) + ATP -> ADP + H+ + 1,2-dioctadecanoyl-sn-glycerol 3-phosphate  (cytosol)
   Genes: dgkA [ECS88_4515]
   MetaNetX MNXR97098

67. Phosphatidylglycerol synthase (n-C18:0), EC 2.7.8.5
   CDP-1,2-dioctadecanoylglycerol + Glycerol 3-phosphate -> CMP + H+ + Phosphatidylglycerophosphate (dioctadecanoyl, n-C18:0)  (cytosol)
   Genes: pgsA [ECS88_1966]
   MetaNetX MNXR102595

68. Phosphatidylglycerol phosphate phosphatase (n-C18:0), EC 3.1.3.27
   H2O + Phosphatidylglycerophosphate (dioctadecanoyl, n-C18:0) -> Phosphatidylglycerol (dioctadecanoyl, n-C18:0) + Phosphate  (cytosol)
   Genes: pgpA [ECS88_0413] or pgpB [ECS88_1418]
   MetaNetX MNXR102566

69. Lysophospholipase L2 (acyltransferase, 2-acyl-glycerophosphoethanolamine, n-C18:0)
   2-Acyl-sn-glycero-3-phosphoethanolamine (n-C18:0) + Phosphatidylglycerol (dioctadecanoyl, n-C18:0) -> Acyl phosphatidylglycerol (n-C18:0) + Sn-Glycero-3-phosphoethanolamine  (cytosol)
   Genes: pldB [ECS88_4253]
   MetaNetX MNXR101174

70. Lysophospholipase L2 (acyltransferase, 2-acyl-glycerophosphoglycerol, n-C18:0)
   2-Acyl-sn-glycero-3-phosphoglycerol (n-C18:0) + Phosphatidylglycerol (dioctadecanoyl, n-C18:0) -> Acyl phosphatidylglycerol (n-C18:0) + Glycerophosphoglycerol  (cytosol)
   Genes: pldB [ECS88_4253]
   MetaNetX MNXR101181

71. Phosphatidylserine syntase (n-C18:0), EC 2.7.8.8
   CDP-1,2-dioctadecanoylglycerol + L-Serine -> CMP + H+ + Phosphatidylserine (dioctadecanoyl, n-C18:0)  (cytosol)
   Genes: pssA [ECS88_2760]
   MetaNetX MNXR103271

72. Phosphatidylserine decarboxylase (n-C18:0), EC 4.1.1.65
   H+ + Phosphatidylserine (dioctadecanoyl, n-C18:0) -> CO2 + Phosphatidylethanolamine (dioctadecanoyl, n-C18:0)  (cytosol)
   Genes: psd [ECS88_4748]
   MetaNetX MNXR103234

73. Acyl-phosphate:glycerol-3-phosphate acyltransferase (C18:1)
   Glycerol 3-phosphate + Octadecanoyl-phosphate (n-C18:1) -> 1-octadec-11-enoyl-sn-glycerol 3-phosphate + H+ + Phosphate  (cytosol)
   Genes: plsY [ECS88_3457]
   MetaNetX MNXR95875

74. 1-octadec-7-enoyl-sn-glycerol 3-phosphate O-acyltransferase (n-C18:1), EC 2.3.1.51
   1-octadec-11-enoyl-sn-glycerol 3-phosphate + Cis-octadec-11-enoyl-[acyl-carrier protein] (n-C18:1) -> Acyl carrier protein + 1,2-dioctadec-11-enoyl-sn-glycerol 3-phosphate  (cytosol)
   Genes: plsC [ECS88_3406]
   MetaNetX MNXR95567

75. CDP-diacylglycerol synthetase (n-C18:1), EC 2.7.7.41
   CTP + H+ + 1,2-dioctadec-11-enoyl-sn-glycerol 3-phosphate -> CDP-1,2-dioctadec-11-enoylglycerol + Diphosphate  (cytosol)
   Genes: cdsA [ECS88_0185]
   MetaNetX MNXR97161

76. CDP-Diacylglycerol pyrophostatase (n-C18:1), EC 3.6.1.26
   CDP-1,2-dioctadec-11-enoylglycerol + H2O -> CMP + 2 H+ + 1,2-dioctadec-11-enoyl-sn-glycerol 3-phosphate  (cytosol)
   Genes: cdh [ECS88_4368]
   MetaNetX MNXR96507

77. Phosphatidate phosphatase (n-C18:1)
   H2O + 1,2-dioctadec-11-enoyl-sn-glycerol 3-phosphate -> 1,2-Diacyl-sn-glycerol (dioctadec-11-enoyl, n-C18:1) + Phosphate  (cytosol)
   Genes: pgpB [ECS88_1418]
   MetaNetX MNXR102356

78. Diacylglycerol kinase (n-C18:1)
   1,2-Diacyl-sn-glycerol (dioctadec-11-enoyl, n-C18:1) + ATP -> ADP + H+ + 1,2-dioctadec-11-enoyl-sn-glycerol 3-phosphate  (cytosol)
   Genes: dgkA [ECS88_4515]
   MetaNetX MNXR97100

79. Phosphatidylglycerol synthase (n-C18:1), EC 2.7.8.5
   CDP-1,2-dioctadec-11-enoylglycerol + Glycerol 3-phosphate -> CMP + H+ + Phosphatidylglycerophosphate (dioctadec-11-enoyl, n-C18:1)  (cytosol)
   Genes: pgsA [ECS88_1966]
   MetaNetX MNXR102596

80. Phosphatidylglycerol phosphate phosphatase (n-C18:1), EC 3.1.3.27
   H2O + Phosphatidylglycerophosphate (dioctadec-11-enoyl, n-C18:1) -> Phosphatidylglycerol (dioctadec-11-enoyl, n-C18:1) + Phosphate  (cytosol)
   Genes: pgpB [ECS88_1418] or pgpA [ECS88_0413]
   MetaNetX MNXR102567

81. Cyclopropane fatty acid synthase (Phosphatidylglycerol, n-C18:0), EC 2.1.1.79
   2 S-Adenosyl-L-methionine + Phosphatidylglycerol (dioctadec-11-enoyl, n-C18:1) -> 2 S-Adenosyl-L-homocysteine + Cyclopropane phosphatidylglycerol (dioctadec-11,12-cyclo-anoyl, n-C18:0 cyclo) + 2 H+  (cytosol)
   Genes: cfa [ECS88_1710]
   MetaNetX MNXR96655

82. Lysophospholipase L2 (acyltransferase, 2-acyl-glycerophosphoethanolamine, n-C18:1)
   2-Acyl-sn-glycero-3-phosphoethanolamine (n-C18:1) + Phosphatidylglycerol (dioctadec-11-enoyl, n-C18:1) -> Acyl phosphatidylglycerol (n-C18:1) + Sn-Glycero-3-phosphoethanolamine  (cytosol)
   Genes: pldB [ECS88_4253]
   MetaNetX MNXR101175

83. Lysophospholipase L2 (acyltransferase, 2-acyl-glycerophosphoglycerol, n-C18:1)
   2-Acyl-sn-glycero-3-phosphoglycerol (n-C18:1) + Phosphatidylglycerol (dioctadec-11-enoyl, n-C18:1) -> Acyl phosphatidylglycerol (n-C18:1) + Glycerophosphoglycerol  (cytosol)
   Genes: pldB [ECS88_4253]
   MetaNetX MNXR101182

84. Phosphatidylserine syntase (n-C18:1), EC 2.7.8.8
   CDP-1,2-dioctadec-11-enoylglycerol + L-Serine -> CMP + H+ + Phosphatidylserine (dioctadec-11-enoyl, n-C18:1)  (cytosol)
   Genes: pssA [ECS88_2760]
   MetaNetX MNXR103272

85. Phosphatidylserine decarboxylase (n-C18:1), EC 4.1.1.65
   H+ + Phosphatidylserine (dioctadec-11-enoyl, n-C18:1) -> CO2 + Phosphatidylethanolamine (dioctadec-11-enoyl, n-C18:1)  (cytosol)
   Genes: psd [ECS88_4748]
   MetaNetX MNXR103235

86. Cyclopropane fatty acid synthase (Phosphatidylethanolamine, n-C18:0), EC 2.1.1.79
   2 S-Adenosyl-L-methionine + Phosphatidylethanolamine (dioctadec-11-enoyl, n-C18:1) -> 2 S-Adenosyl-L-homocysteine + Cyclopropane phosphatidylethanolamine (dioctadec-11,12-cyclo-anoyl, n-C18:0 cyclo) + 2 H+  (cytosol)
   Genes: cfa [ECS88_1710]
   MetaNetX MNXR96654

87. Glycerol-3-phosphate acyltransferase (C12:0), EC 2.3.1.15
   Dodecanoyl-ACP (n-C12:0ACP) + Glycerol 3-phosphate -> 1-dodecanoyl-sn-glycerol 3-phosphate + Acyl carrier protein  (cytosol)
   Genes: acpP [ECS88_1108] and plsB [ECS88_4514]
   MetaNetX MNXR99854

88. Glycerol-3-phosphate acyltransferase (C14:0), EC 2.3.1.15
   Glycerol 3-phosphate + Myristoyl-ACP (n-C14:0ACP) -> 1-tetradecanoyl-sn-glycerol 3-phosphate + Acyl carrier protein  (cytosol)
   Genes: acpP [ECS88_1108] and plsB [ECS88_4514]
   MetaNetX MNXR99855

89. Glycerol-3-phosphate acyltransferase (C14:1), EC 2.3.1.15
   Glycerol 3-phosphate + Cis-tetradec-7-enoyl-[acyl-carrier protein] (n-C14:1) -> 1-tetradec-7-enoyl-sn-glycerol 3-phosphate + Acyl carrier protein  (cytosol)
   Genes: acpP [ECS88_1108] and plsB [ECS88_4514]
   MetaNetX MNXR99856

90. Glycerol-3-phosphate acyltransferase (C16:0), EC 2.3.1.15
   Glycerol 3-phosphate + Palmitoyl-ACP (n-C16:0ACP) -> 1-hexadecanoyl-sn-glycerol 3-phosphate + Acyl carrier protein  (cytosol)
   Genes: acpP [ECS88_1108] and plsB [ECS88_4514]
   MetaNetX MNXR99857

91. Glycerol-3-phosphate acyltransferase (C16:1), EC 2.3.1.15
   Glycerol 3-phosphate + Cis-hexadec-9-enoyl-[acyl-carrier protein] (n-C16:1) -> 1-hexadec-9-enoyl-sn-glycerol 3-phosphate + Acyl carrier protein  (cytosol)
   Genes: acpP [ECS88_1108] and plsB [ECS88_4514]
   MetaNetX MNXR99859

92. Glycerol-3-phosphate acyltransferase (C18:0), EC 2.3.1.15
   Glycerol 3-phosphate + Octadecanoyl-ACP (n-C18:0ACP) -> 1-octadecanoyl-sn-glycerol 3-phosphate + Acyl carrier protein  (cytosol)
   Genes: acpP [ECS88_1108] and plsB [ECS88_4514]
   MetaNetX MNXR99860

93. Glycerol-3-phosphate acyltransferase (C18:1), EC 2.3.1.15
   Glycerol 3-phosphate + Cis-octadec-11-enoyl-[acyl-carrier protein] (n-C18:1) -> 1-octadec-11-enoyl-sn-glycerol 3-phosphate + Acyl carrier protein  (cytosol)
   Genes: acpP [ECS88_1108] and plsB [ECS88_4514]
   MetaNetX MNXR99862

94. Phosphatidylserine syntase (n-C14:0)
   CDP-1,2-ditetradecanoylglycerol + L-Serine -> CMP + H+ + Phosphatidylserine (ditetradecanoyl, n-C14:0)  (cytosol)
   Genes: pssA [ECS88_2760]
   MetaNetX MNXR103267

95. Phosphatidylserine decarboxylase (n-C14:0)
   H+ + Phosphatidylserine (ditetradecanoyl, n-C14:0) -> CO2 + Phosphatidylethanolamine (ditetradecanoyl, n-C14:0)  (cytosol)
   Genes: psd [ECS88_4748]
   MetaNetX MNXR103230

96. Lysophospholipase L2 (acyltransferase, 2-acyl-glycerophosphoglycerol, n-C12:0)
   2-Acyl-sn-glycero-3-phosphoglycerol (n-C12:0) + Phosphatidylglycerol (didodecanoyl, n-C12:0) -> Acyl phosphatidylglycerol (n-C12:0) + Glycerophosphoglycerol  (cytosol)
   Genes: pldB [ECS88_4253]
   MetaNetX MNXR101176

97. Phosphatidylserine syntase (n-C12:0), EC 2.7.8.8
   CDP-1,2-didodecanoylglycerol + L-Serine -> CMP + H+ + Phosphatidylserine (didodecanoyl, n-C12:0)  (cytosol)
   Genes: pssA [ECS88_2760]
   MetaNetX MNXR103266

98. Phosphatidylserine decarboxylase (n-C12:0), EC 4.1.1.65
   H+ + Phosphatidylserine (didodecanoyl, n-C12:0) -> CO2 + Phosphatidylethanolamine (didodecanoyl, n-C12:0)  (cytosol)
   Genes: psd [ECS88_4748]
   MetaNetX MNXR103229

99. Acylphosphatase (C12:0)
   Dodecanoly-phosphate (n-C12:0) + H2O -> Dodecanoate (n-C12:0) + 2 H+ + Phosphate  (cytosol)
   Genes: yccX [ECS88_0990]
   MetaNetX MNXR95876

100. 2-acyl-glycerophospho-ethanolamine acyltransferase (n-C12:0)
   2-Acyl-sn-glycero-3-phosphoethanolamine (n-C12:0) + ATP + Dodecanoate (n-C12:0) -> AMP + Phosphatidylethanolamine (didodecanoyl, n-C12:0) + Diphosphate  (cytosol)
   Genes: aas [ECS88_3131]
   MetaNetX MNXR94757

101. 2-acyl-glycerophospho-glycerol acyltransferase (n-C12:0)
   2-Acyl-sn-glycero-3-phosphoglycerol (n-C12:0) + ATP + Dodecanoate (n-C12:0) -> AMP + Phosphatidylglycerol (didodecanoyl, n-C12:0) + Diphosphate  (cytosol)
   Genes: aas [ECS88_3131]
   MetaNetX MNXR94771

102. Acyl-(acyl carrier protein):phosphate acyltransferase (C14:0)
   H+ + Myristoyl-ACP (n-C14:0ACP) + Phosphate -> Acyl carrier protein + Tetradecanoyl-phosphate (n-C14:0)  (cytosol)
   Genes: acpP [ECS88_1108] and plsX [ECS88_1104]
   MetaNetX MNXR95396

103. Acylphosphatase (C14:0)
   H2O + Tetradecanoyl-phosphate (n-C14:0) -> 2 H+ + Phosphate + Tetradecanoate (n-C14:0)  (cytosol)
   Genes: yccX [ECS88_0990]
   MetaNetX MNXR95877

104. 2-acyl-glycerophospho-ethanolamine acyltransferase (n-C14:0)
   2-Acyl-sn-glycero-3-phosphoethanolamine (n-C14:0) + ATP + Tetradecanoate (n-C14:0) -> AMP + Phosphatidylethanolamine (ditetradecanoyl, n-C14:0) + Diphosphate  (cytosol)
   Genes: aas [ECS88_3131]
   MetaNetX MNXR94758

105. 2-acyl-glycerophospho-glycerol acyltransferase (n-C14:0)
   2-Acyl-sn-glycero-3-phosphoglycerol (n-C14:0) + ATP + Tetradecanoate (n-C14:0) -> AMP + Phosphatidylglycerol (ditetradecanoyl, n-C14:0) + Diphosphate  (cytosol)
   Genes: aas [ECS88_3131]
   MetaNetX MNXR94772

106. Acyl-(acyl carrier protein):phosphate acyltransferase (C14:1)
   H+ + Phosphate + Cis-tetradec-7-enoyl-[acyl-carrier protein] (n-C14:1) -> Acyl carrier protein + Tetradecanoyl-phosphate (n-C14:1)  (cytosol)
   Genes: acpP [ECS88_1108] and plsX [ECS88_1104]
   MetaNetX MNXR95397

107. Acylphosphatase (C14:1)
   H2O + Tetradecanoyl-phosphate (n-C14:1) -> 2 H+ + Phosphate + Tetradecenoate (n-C14:1)  (cytosol)
   Genes: yccX [ECS88_0990]
   MetaNetX MNXR95878

108. 2-acyl-glycerophospho-ethanolamine acyltransferase (n-C14:1)
   2-Acyl-sn-glycero-3-phosphoethanolamine (n-C14:1) + ATP + Tetradecenoate (n-C14:1) -> AMP + Phosphatidylethanolamine (ditetradec-7-enoyl, n-C14:1) + Diphosphate  (cytosol)
   Genes: aas [ECS88_3131]
   MetaNetX MNXR94759

109. 2-acyl-glycerophospho-glycerol acyltransferase (n-C14:1)
   2-Acyl-sn-glycero-3-phosphoglycerol (n-C14:1) + ATP + Tetradecenoate (n-C14:1) -> AMP + Phosphatidylglycerol (ditetradec-7-enoyl, n-C14:1) + Diphosphate  (cytosol)
   Genes: aas [ECS88_3131]
   MetaNetX MNXR94773

110. Acyl-(acyl carrier protein):phosphate acyltransferase (C16:0)
   H+ + Palmitoyl-ACP (n-C16:0ACP) + Phosphate -> Acyl carrier protein + Hexadecanoyl-phosphate (n-C16:0)  (cytosol)
   Genes: acpP [ECS88_1108] and plsX [ECS88_1104]
   MetaNetX MNXR95398

111. Acylphosphatase (C16:0)
   H2O + Hexadecanoyl-phosphate (n-C16:0) -> 2 H+ + Hexadecanoate (n-C16:0) + Phosphate  (cytosol)
   Genes: yccX [ECS88_0990]
   MetaNetX MNXR95879

112. 2-acyl-glycerophospho-ethanolamine acyltransferase (n-C16:0), EC 2.3.1.40
   2-Acyl-sn-glycero-3-phosphoethanolamine (n-C16:0) + ATP + Hexadecanoate (n-C16:0) -> AMP + Phosphatidylethanolamine (dihexadecanoyl, n-C16:0) + Diphosphate  (cytosol)
   Genes: aas [ECS88_3131]
   MetaNetX MNXR94760

113. 2-acyl-glycerophospho-glycerol acyltransferase (n-C16:0)
   2-Acyl-sn-glycero-3-phosphoglycerol (n-C16:0) + ATP + Hexadecanoate (n-C16:0) -> AMP + Phosphatidylglycerol (dihexadecanoyl, n-C16:0) + Diphosphate  (cytosol)
   Genes: aas [ECS88_3131]
   MetaNetX MNXR94774

114. Acyl-(acyl carrier protein):phosphate acyltransferase (C16:1)
   H+ + Cis-hexadec-9-enoyl-[acyl-carrier protein] (n-C16:1) + Phosphate -> Acyl carrier protein + Hexadecanoyl-phosphate (n-C16:1)  (cytosol)
   Genes: acpP [ECS88_1108] and plsX [ECS88_1104]
   MetaNetX MNXR95399

115. Acylphosphatase (C16:1)
   H2O + Hexadecanoyl-phosphate (n-C16:1) -> 2 H+ + Hexadecenoate (n-C16:1) + Phosphate  (cytosol)
   Genes: yccX [ECS88_0990]
   MetaNetX MNXR95880

116. 2-acyl-glycerophospho-ethanolamine acyltransferase (n-C16:1)
   2-Acyl-sn-glycero-3-phosphoethanolamine (n-C16:1) + ATP + Hexadecenoate (n-C16:1) -> AMP + Phosphatidylethanolamine (dihexadec-9enoyl, n-C16:1) + Diphosphate  (cytosol)
   Genes: aas [ECS88_3131]
   MetaNetX MNXR94761

117. 2-acyl-glycerophospho-glycerol acyltransferase (n-C16:1)
   2-Acyl-sn-glycero-3-phosphoglycerol (n-C16:1) + ATP + Hexadecenoate (n-C16:1) -> AMP + Phosphatidylglycerol (dihexadec-9-enoyl, n-C16:1) + Diphosphate  (cytosol)
   Genes: aas [ECS88_3131]
   MetaNetX MNXR94775

118. Acyl-(acyl carrier protein):phosphate acyltransferase (C18:0)
   H+ + Octadecanoyl-ACP (n-C18:0ACP) + Phosphate -> Acyl carrier protein + Octadecanoyl-phosphate (n-C18:0)  (cytosol)
   Genes: acpP [ECS88_1108] and plsX [ECS88_1104]
   MetaNetX MNXR95400

119. Acylphosphatase (C18:0)
   H2O + Octadecanoyl-phosphate (n-C18:0) -> 2 H+ + Octadecanoate (n-C18:0) + Phosphate  (cytosol)
   Genes: yccX [ECS88_0990]
   MetaNetX MNXR95881

120. 2-acyl-glycerophospho-ethanolamine acyltransferase (n-C18:0), EC 2.3.1.40
   2-Acyl-sn-glycero-3-phosphoethanolamine (n-C18:0) + ATP + Octadecanoate (n-C18:0) -> AMP + Phosphatidylethanolamine (dioctadecanoyl, n-C18:0) + Diphosphate  (cytosol)
   Genes: aas [ECS88_3131]
   MetaNetX MNXR94762

121. 2-acyl-glycerophospho-glycerol acyltransferase (n-C18:0)
   2-Acyl-sn-glycero-3-phosphoglycerol (n-C18:0) + ATP + Octadecanoate (n-C18:0) -> AMP + Phosphatidylglycerol (dioctadecanoyl, n-C18:0) + Diphosphate  (cytosol)
   Genes: aas [ECS88_3131]
   MetaNetX MNXR94776

122. Acyl-(acyl carrier protein):phosphate acyltransferase (C18:1)
   H+ + Cis-octadec-11-enoyl-[acyl-carrier protein] (n-C18:1) + Phosphate -> Acyl carrier protein + Octadecanoyl-phosphate (n-C18:1)  (cytosol)
   Genes: acpP [ECS88_1108] and plsX [ECS88_1104]
   MetaNetX MNXR95401

123. Acylphosphatase (C18:1)
   H2O + Octadecanoyl-phosphate (n-C18:1) -> 2 H+ + Octadecenoate (n-C18:1) + Phosphate  (cytosol)
   Genes: yccX [ECS88_0990]
   MetaNetX MNXR95882

124. 2-acyl-glycerophospho-ethanolamine acyltransferase (n-C18:1)
   2-Acyl-sn-glycero-3-phosphoethanolamine (n-C18:1) + ATP + Octadecenoate (n-C18:1) -> AMP + Phosphatidylethanolamine (dioctadec-11-enoyl, n-C18:1) + Diphosphate  (cytosol)
   Genes: aas [ECS88_3131]
   MetaNetX MNXR94763